dechlorane plus
Rattus norvegicus, Comparative Toxicogenomics Database, MeSH C526360

Dechlorane plus results in decreased expression of mRNA:
- Nat2, Sult1a1, Sult1c2a, Sult2a1 (PMID 23245762)

Dechlorane plus results in increased activity of protein:
- Cyp2b2 (PMID 23245762)
